Pathway: 3-deoxy-D-manno-octulosonate biosynthesis
Organism: Shewanella sp. (strain MR-7)

Class: Carbohydrate biosynthesis

Sub-pathway: 3-deoxy-D-manno-octulosonate from D-ribulose 5-phosphate
Step 2 of 3: 2-dehydro-3-deoxyphosphooctonate aldolase, gene kdsA (Shewmr7_0803), UniProt Q0HYK2, EC 2.5.1.55
  D-arabinose 5-phosphate + phosphoenolpyruvate + H2O = 3-deoxy-alpha-D-manno-2-octulosonate-8-phosphate + phosphate [RHEA:14053]
  Location: Cytoplasm
  Evidence for the pathway: by sequence model
